# Neuraminidase (gene NA, UniProt Q9Q0U7, HMDBP14409)

Organism: Influenza A virus (A/goose/Guangdong/1/1996(H5N1))
EC: 3.2.1.18
Specific function: Catalyzes the removal of terminal sialic acid residues from viral and cellular glycoconjugates. Cleaves off the terminal sialic acids on the glycosylated HA during virus budding to facilitate virus release. Additionally helps virus spread through the circulation by further removing sialic acids from the cell surface. These cleavages prevent self-aggregation and ensure the efficient spread of the progeny virus from cell to cell. Otherwise, infection would be limited to one round of replication. Described as a receptor-destroying enzyme because it cleaves a terminal sialic acid from the cellular receptors. May facilitate viral invasion of the upper airways by cleaving the sialic acid moieties on the mucin of the airway epithelial cells. Likely to plays a role in the budding process through its association with lipid rafts during intracellular transport. May additionally display a raft-association independent effect on budding. Plays a role in the determination of host range restriction on replication and virulence. Sialidase activity in late endosome/lysosome traffic seems to enhance virus replication.
Domains: Neur (PF00064)

## Gene Ontology
Biological process: carbohydrate metabolic process; viral budding from plasma membrane
Cellular component: integral to membrane; host cell plasma membrane; virion membrane
Molecular function: metal ion binding; exo-alpha-(2->3)-sialidase activity; exo-alpha-(2->6)-sialidase activity; exo-alpha-(2->8)-sialidase activity

## References
PMID 10484749, PMID 16192481, PMID 15567494, PMID 15744059